Delphinidin 3,7-di-O-beta-D-glucoside (cpd31142) in ModelSEED biochemistry

formula C27H30O17, charge 0, mass 627.1561; SMILES O=c1[cH-]c(=[O+][C@@H]2O[C@H](CO)[C@@H](O)[C@H](O)[C@H]2O)cc2oc(-c3cc(O)c(O)c(O)c3)c(O[C@@H]3O[C@H](CO)[C@@H](O)[C@H](O)[C@H]3O)cc1-2; InChIKey LHXUDLPEVTXRNF-LCENJUANSA-N

Synonyms: delphinidin 3,7-di O-beta-D-glucoside

KEGG C20496; MetaCyc CPD-15290

Formed in:
- Mirtillin + 1-O-Vanilloyl-beta-D-glucose <=> H+ + Vanillate + Delphinidin 3,7-di-O-beta-D-glucoside (rxn40137)
- Mirtillin + 1-Feruloyl-D-glucose <=> H+ + Ferulate + Delphinidin 3,7-di-O-beta-D-glucoside (rxn46818)